metabolism of anandamide an endogenous cannabinoid

Organism: Homo sapiens
Source: BioCarta (as imported by the Pathway Interaction Database) cb1rpathway

Outcomes:
- vasodilation: activators (+): anandamide/CB-1R
- cAMP biosynthetic process: inhibitors (-): anandamide/CB-2R
- cAMP biosynthetic process: inhibitors (-): anandamide/CB-1R

Steps (the source gives no order; links and order are inferred where one step's product is used by another):

Reaction 1
Equation: phospholipid -> arachidonic acid
Leads to: step 2

Reaction 2
Equation: ethanolamine + arachidonic acid -> cephalin
Leads to: step 3

Reaction 3
Equation: cephalin -> NAPE
Enzyme or catalyst: amino acid n-choloyltransferase (BAAT)
Leads to: step 4, step 5, step 6

Reaction 4
Equation: NAPE -> 1,2-diacyl-sn-glycerol 3-phosphate + arachidonylethanolamide [extracellular region]
Enzyme or catalyst: phospholipase d (PLD1)
Leads to: step 8, step 9, step 7

Reaction 5
Equation: NAPE -> 1,2-diacyl-sn-glycerol 3-phosphate + arachidonylethanolamide [extracellular region]
Enzyme or catalyst: PLD3
Leads to: step 8, step 9, step 7

Reaction 6
Equation: NAPE -> 1,2-diacyl-sn-glycerol 3-phosphate + arachidonylethanolamide [extracellular region]
Enzyme or catalyst: PLD2
Leads to: step 8, step 9, step 7

Reaction 7
Equation: arachidonylethanolamide [extracellular region] -> arachidonic acid
Enzyme or catalyst: FAAH
Leads to: step 2

Reaction 8: Complex assembly
Equation: arachidonylethanolamide [extracellular region] + CB-1R (CNR1) -> anandamide/CB-1R
Where:
  anandamide/CB-1R = complex of CB-1R (CNR1), arachidonylethanolamide
Leads to: cAMP biosynthetic process, vasodilation

Reaction 9: Complex assembly
Equation: arachidonylethanolamide [extracellular region] + CB-2R (CNR2) -> anandamide/CB-2R
Where:
  anandamide/CB-2R = complex of CB-2R (CNR2), arachidonylethanolamide
Leads to: cAMP biosynthetic process

Members (7): BAAT, CNR1, CNR2, FAAH, PLD1, PLD2, PLD3